Reaction: diphosphate + H(+) + AMP + N-(2,3-dihydroxybenzoyl)-L-serine = ATP + 2,3-dihydroxybenzoate + L-serine
Mass and charge balanced.
Compounds:
- diphosphate (MNXM11; chebi:33019), HO7P2, charge -3, SMILES [H]OP(=O)([O-])OP(=O)([O-])[O-]
- H(+) (MNXM1; mnx:PROTON), H, charge 1, SMILES [H+]
- AMP (MNXM728294; chebi:456215), C10H12N5O7P, charge -2, SMILES NC1=NC=NC2=C1N=CN2[C@@H]1O[C@H](COP(=O)([O-])[O-])[C@@H](O)[C@H]1O
- N-(2,3-dihydroxybenzoyl)-L-serine (MNXM729151; chebi:58154), C10H10NO6, charge -1, SMILES O=C(N[C@@H](CO)C(=O)[O-])C1=CC=CC(O)=C1O
- ATP (MNXM3; chebi:30616), C10H12N5O13P3, charge -4, SMILES NC1=NC=NC2=C1N=CN2[C@@H]1O[C@H](COP(=O)([O-])OP(=O)([O-])OP(=O)([O-])[O-])[C@@H](O)[C@H]1O
- 2,3-dihydroxybenzoate (MNXM455; chebi:36654), C7H5O4, charge -1, SMILES O=C([O-])C1=C(O)C(O)=CC=C1
- L-serine (MNXM737787; chebi:33384), C3H7NO3, charge 0, SMILES [NH3+][C@@H](CO)C(=O)[O-]

The same reaction in each source database:
- ModelSEED: ATP + L-Serine + 2,3-Dihydroxybenzoate = PPi + AMP + 2 H+ + 2,3-Dihydroxy-N-benzoyl-L-serine

Names: 2,3-Dihydroxybenzoate:L-serine ligase; enterobactin synthase
EC numbers: 6.3.2.14 (enterobactin synthase)
Source identifiers: ModelSEED rxn01098
MetaNetX MNXR134271
